Regulator: RNA Polymerase III
Type: complex
Organism: Homo sapiens
Identifier: SIGNOR-C389
Members: POLR3A, POLR1C, POLR3G, CRCP, POLR3D, POLR1D, POLR2E, POLR2H, POLR2K, POLR2F, POLR2L, POLR3C, POLR3F, POLR3E, POLR3B, POLR3K, POLR3H

Targets:
- RNA Polymerase III (complex) up-regulates the quantity of small nuclear RNA (small molecule) by chemical modification. PMID 27911719
- RNA Polymerase III (complex) up-regulates the quantity of tRNA(Ala) (small molecule) by chemical modification. PMID 27911719
- RNA Polymerase III (complex) up-regulates the quantity of tRNA(Arg) (small molecule) by chemical modification. PMID 27911719
- RNA Polymerase III (complex) up-regulates the quantity of tRNA(Asn) (small molecule) by chemical modification. PMID 27911719
- RNA Polymerase III (complex) up-regulates the quantity of tRNA(Asp) (small molecule) by chemical modification. PMID 27911719
- RNA Polymerase III (complex) up-regulates the quantity of tRNA(Cys) (small molecule) by chemical modification. PMID 27911719
- RNA Polymerase III (complex) up-regulates the quantity of tRNA(Gln) (small molecule) by chemical modification. PMID 27911719
- RNA Polymerase III (complex) up-regulates the quantity of tRNA(Glu) (small molecule) by chemical modification. PMID 27911719
- RNA Polymerase III (complex) up-regulates the quantity of tRNA(Gly) (small molecule) by chemical modification. PMID 27911719
- RNA Polymerase III (complex) up-regulates the quantity of tRNA(His) (small molecule) by chemical modification. PMID 27911719
- RNA Polymerase III (complex) up-regulates the quantity of tRNA(Ile) (small molecule) by chemical modification. PMID 27911719
- RNA Polymerase III (complex) up-regulates the quantity of tRNA(Leu) (small molecule) by chemical modification. PMID 27911719
- RNA Polymerase III (complex) up-regulates the quantity of tRNA(Lys) (small molecule) by chemical modification. PMID 27911719
- RNA Polymerase III (complex) up-regulates the quantity of tRNA(Met) (small molecule) by chemical modification. PMID 27911719
- RNA Polymerase III (complex) up-regulates the quantity of tRNA(Phe) (small molecule) by chemical modification. PMID 27911719
- RNA Polymerase III (complex) up-regulates the quantity of tRNA(Pro) (small molecule) by chemical modification. PMID 27911719
- RNA Polymerase III (complex) up-regulates the quantity of tRNA(Pyl) (small molecule) by chemical modification. PMID 27911719
- RNA Polymerase III (complex) up-regulates the quantity of tRNA(Sec) (small molecule) by chemical modification. PMID 27911719
- RNA Polymerase III (complex) up-regulates the quantity of tRNA(Ser) (small molecule) by chemical modification. PMID 27911719
- RNA Polymerase III (complex) up-regulates the quantity of tRNA(Thr) (small molecule) by chemical modification. PMID 27911719
- RNA Polymerase III (complex) up-regulates the quantity of tRNA(Trp) (small molecule) by chemical modification. PMID 27911719
- RNA Polymerase III (complex) up-regulates the quantity of tRNA(Tyr) (small molecule) by chemical modification. PMID 27911719
- RNA Polymerase III (complex) up-regulates the quantity of tRNA(Val) (small molecule) by chemical modification. PMID 27911719
- RNA Polymerase III (complex) up-regulates the quantity of transfer RNA (small molecule) by chemical modification. PMID 27911719